Pinitol Biosynthesis

ModelSEED biochemistry holds 6 reactions in this class.

Broader classes: Cyclitol Biosynthesis; Sugar Alcohol Biosynthesis; Sugar Derivative Biosynthesis; Secondary Metabolite Biosynthesis

Pathways whose reactions all fall in this class (2):
- pinitol biosynthesis I (3 reactions)
- pinitol biosynthesis II (4 reactions)